1,2-dilinoleoylglycerol
Homo sapiens, Comparative Toxicogenomics Database, MeSH C060585

Effects on cell and tissue processes:
- [sodium arsenite affects lipid metabolic process] which results in decreased abundance of 1,2-dilinoleoylglycerol, in Hep G2 Cells (PMID 38734222)
